FAM208B: innate immunity interactions
Curated in InnateDB. Organism: Homo sapiens.

- TRIM23 interacts with FAM208B (physical association). two hybrid, PMID 25416956